Reaction: UDP + 1-16:0-2-18:3-digalactosyldiacylglycerol = UDP-alpha-D-galactose + (2S)-1-O-(7Z,10Z)-hexadecadienoyl-2-O-linoleoyl-3-O-beta-D-galactopyranosyl-sn-glycerol
Not balanced or not checked.

The same reaction in each source database:
- ModelSEED: UDP-galactose + 2 H+ + 1-(9Z,12Z-octadecadienoyl)-2-(7Z,10Z-hexadecadienoyl)-3-O-beta-D-galactosyl-sn-glycerol = UDP + 1-16:0-2-18:3-digalactosyldiacylglycerol

Names: Digalactosyldiacylglycerol synthase; RXN-1225.c.chlamyexp.CPD-2189_CPD-8164; digalactosyldiacylglycerol synthase
EC numbers: 2.4.1.241 (digalactosyldiacylglycerol synthase)
Source identifiers: ModelSEED rxn38925
MetaNetX MNXR182615
